A biochemical reaction

Equation
15,16-Epoxydolabrene + Oxygen + [Reduced NADPH---hemoprotein reductase] <=> 3beta-Hydroxy-15,16-epoxydolabrene + H2O + [Oxidized NADPH---hemoprotein reductase]

Compounds
- H2O (C00001, H2O)
- Oxygen (C00007, O2)
- [Reduced NADPH---hemoprotein reductase] (C03024)
- [Oxidized NADPH---hemoprotein reductase] (C03161)
- 15,16-Epoxydolabrene (C22009, C20H32O)
- 3beta-Hydroxy-15,16-epoxydolabrene (C22010)

Name of this reaction: 15,16-epoxydolabrene,[reduced NADPH---hemoprotein reductase]:oxygen oxidoreductase (3beta-hydroxy-15,16-epoxydolabrene-forming)
KEGG reaction R12225

Enzymes
- dolabradiene monooxygenase (EC 1.14.14.159)
